Transcription factor: CDX4 (caudal type homeobox 4)
Organism: Homo sapiens
Source: CollecTRI
Content: signed transcription factor to target gene interactions collected from curated and text-mined resources

Activated targets (1):
- CDX4 (caudal type homeobox 4): ExTRI, GOA; PMID 18046332, 20933081, 21471217

Targets with no sign in the literature, counted as activated by default (3):
- HOXA10 (homeobox A10): ExTRI; PMID 21471217
- HOXA9 (homeobox A9): ExTRI, GEREDB; PMID 17183676
- INS (insulin): ExTRI; PMID 18274620
